Organism: Homo sapiens
Source: UniProt tissue, tissue

Members (158):
1. ABCA7, ACP4, AKAP12, APH1A, APH1B, ARHGAP4, ARID3B, ARL11, ARL4C, ASMTL, ASXL1, ATM, ATN1, ATP2C1, AUP1, AUTS2, C11orf24, CAMKK2, CARD14, CARMIL2, CDCA4, CHMP2B, CHPT1, CHST1, CHST2, CLEC6A, CLOCK, CMTM3, CMTM6, CMTM7, CNOT6L, CNR2, CPVL, CREB3L2, CRY2, CYLD, DACH1, DAZAP2, DCSTAMP, DDX28, DIAPH2, DNAJB6, DNAJC6, DRG1, DRG2, EAF2, ELAC2, ENPP2, ERAP2, ERMAP
2. F11R, FAM167A, FERMT3, FLNB, FLVCR2, FOCAD, GALNT12, GPR33, GPRC6A, HACD3, HACD4, HCST, HEMK2, HGSNAT, HIPK3, HM13, HNRNPDL, HTRA3, HUS1B, ICAM3, IFIT3, IL17RC, IL18R1, IQSEC1, ITGAL, ITGB2, KCNE2, KCNIP1, KIF16B, LDLRAP1, LDOC1, LIMA1, MAFIP, MCRS1, MFSD10, MMP17, MMP25, MNAT1, MRPL43, MYH9, MYO9A, NBAS, NCKAP5, NCKIPSD, NEDD8, NICN1, NIPAL4, NIPSNAP3A, NOTCH2NLA, NPFFR2
3. NUB1, ODF2L, OSBPL3, OSBPL7, OXCT1, PAPSS1, PARP10, PARP2, PARP3, PARP4, PDLIM7, PECAM1, PI4KA, PIK3CD, PLA1A, PLCXD3, PLTP, PNISR, PPIL2, PPP1R18, PPP6R3, PSENEN, PSMG1, PTAFR, PTGDS, PTGR1, RAD51D, RGS17, RNASE2, RNF130, RNF34, RNPC3, RPAIN, S100Z, SEPTIN11, SERPINA1, SERPINA2, SH3D19, SIKE1, SIRT4, SOCS7, SPATA9, ST20, ST6GALNAC2, SUMF1, TAFAZZIN, TBKBP1, TFEC, TNIP3, TUBB1
4. TWNK, UNC13D, UPRT, XPR1, ZBP1, ZC3H12A, ZC3HC1, ZDHHC9

Category: Leukocytes